EC 2.3.1.38, [acyl-carrier-protein] S-acetyltransferase (SABIO-RK enzyme)
Other names: acetyl-CoA:[acyl-carrier protein] S-acetyltransferase; acetyl coenzyme A-acyl-carrier-protein transacylase; [acyl-carrier-protein]acetyltransferase; [ACP]acetyltransferase; ACAT; acetyl-CoA:[acyl-carrier-protein] S-acetyltransferase
Class: Transferases > Acyltransferases > Acyltransferases

Reactions measured:
- 2 Acetyl-CoA <-> Coenzyme A + Acetoacetyl-CoA
- Acetyl-CoA + Holo-[acyl-carrier protein] <-> Coenzyme A + Acetyl-[acyl-carrier protein]
- H+ + 2n NADPH + Acetyl-CoA + n Malonyl-CoA <-> 2n NADP+ + n+1 Coenzyme A + n CO2 + Long-chain fatty acid